BRINP3: pathway-derived functional interactions
Reactome functional interaction network. Organism: Homo sapiens.

- BRINP3 is acted on by [expression control] EP300.